MNXR184068: phospholipase A2

Reaction: Fatty-Acids (MNXM728578) + a 1-(1-alkenyl)-sn-glycero-3-phosphocholine (MNXM730074) = 1-O-(alk-1-enyl)-2-O-acyl-sn-glycero-3-phosphocholine (MNXM730343) + H2O (WATER)
Not balanced or not checked.
EC numbers: 3.1.1.4 (phospholipase A2)

The same reaction in each source database:
- ModelSEED rxn41459: H2O + PLASMENYLCHOLINE = H+ + 1-Alkenylglycerophosphocholine + Fatty-Acids
